Curated chemical-gene interactions, Comparative Toxicogenomics Database
Organism: organism not stated

The compound results in decreased activity of protein:
- KIF11 (PMID 21599002)
- TOP1 (PMID 8600349)

Compound: harman (MeSH C005010)
